MNXR149925: 6-Deoxoteasterone:brassinosteroid C3-oxidoreductase

Reaction: 3-dehydro-6-deoxoteasterone = 6-deoxoteasterone
Not balanced or not checked.
EC numbers: 1.14.-.-

The same reaction in each source database:
- ModelSEED rxn07282 (6-Deoxoteasterone:brassinosteroid C3-oxidoreductase; R07449): 6-Deoxoteasterone = 2 H+ + 3-Dehydro-6-deoxoteasterone
- ModelSEED rxn33074 (6-Deoxoteasterone:brassinosteroid C3-oxidoreductase; rxn1285_g): 6-Deoxoteasterone = 2 H+ + 3-Dehydro-6-deoxoteasterone
- ModelSEED rxn33075 (6-Deoxoteasterone:brassinosteroid C3-oxidoreductase; rxn1285_m): 6-Deoxoteasterone = 2 H+ + 3-Dehydro-6-deoxoteasterone
- ModelSEED rxn33077 (6-Deoxoteasterone:brassinosteroid C3-oxidoreductase; rxn1285_r): 6-Deoxoteasterone = 2 H+ + 3-Dehydro-6-deoxoteasterone
